DSS1 (SGD:S000004900)
GO-CAM causal activity model. Organism: Saccharomyces cerevisiae S288C.

Annotated activities:
- DSS1 has exoribonuclease II activity [direct assay: PMID 12426313]
- DSS1 acts in mitochondrial RNA catabolic process [mutant phenotype: PMID 9829834]
Other statements:
- DSS1 (located in mitochondrion) [high throughput direct assay: PMID 16823961]
- DSS1 (part of mitochondrial degradosome) [direct assay: PMID 12426313]